MNXR170285: reaction in the MetaNetX namespace

Reaction: a uridine in tRNA (MNXM1090632) + NADH (MNXM10) = a 5,6-dihydrouridine in tRNA (MNXM1090776) + NAD(+) (MNXM8)
Not balanced or not checked.
Compounds:
- a uridine in tRNA (MNXM1090632; rheaG:13339)
- NADH (MNXM10; chebi:57945), C21H27N7O14P2, charge -2, SMILES NC(=O)C1=CN([C@@H]2O[C@H](COP(=O)([O-])OP(=O)([O-])OC[C@H]3O[C@@H](N4C=NC5=C4N=CN=C5N)[C@H](O)[C@@H]3O)[C@@H](O)[C@H]2O)C=CC1
- a 5,6-dihydrouridine in tRNA (MNXM1090776; rheaG:13887)
- NAD(+) (MNXM8; chebi:57540), C21H26N7O14P2, charge -1, SMILES NC(=O)C1=CC=C[N+]([C@@H]2O[C@H](COP(=O)([O-])OP(=O)([O-])OC[C@H]3O[C@@H](N4C=NC5=C4N=CN=C5N)[C@H](O)[C@@H]3O)[C@@H](O)[C@H]2O)=C1

The same reaction in each source database:
- Rhea 54452: a 5,6-dihydrouridine in tRNA + NAD(+) = a uridine in tRNA + NADH + H(+)
